A compound

Properties:
  Formula: C19H21N5O3S
  Exact mass: 399.1365
  Mol weight: 399.4667

Name of this compound: Oxmetidine
KEGG compound C11803

Cross-references:
  CAS: 72830-39-8
  PubChem: 13967
  ChEBI: 7847
  NIKKAJI: J11.244E
